Reaction: Enzyme-Ligand-Inhibitor complex = IDH1 + NADPH + 5-[(5-Oxo-2-thioxoimidazolidin-4-ylidene)methyl]pyridin-2-one
Not balanced or not checked.

The same reaction in each source database:
- SABIO-RK: NADPH + IDH1 + 5-[(5-Oxo-2-thioxoimidazolidin-4-ylidene)methyl]pyridin-2-one = Enzyme-Ligand-Inhibitor complex

Names: isocitrate dehydrogenase (NADP(+))
EC numbers: 1.1.1.42 (isocitrate dehydrogenase (NADP(+)))
Source identifiers: SABIO-RK 15186
MetaNetX MNXR172954
